# 2,3-Bisphospho-D-glycerate
KEGG compound C01159
Also called: 2,3-Diphospho-D-glycerate; D-Greenwald ester; DPG

## Properties
- Formula: C3H8O10P2
- Exact mass: 265.9593
- Mol weight: 266.04

## Reactions
- 2,3-Bisphospho-D-glycerate + Protein histidine <=> 3-Phospho-D-glycerate + Protein N(tau)-phospho-L-histidine (R01516, EC 5.4.2.11)
- 3-Phospho-D-glyceroyl phosphate <=> 2,3-Bisphospho-D-glycerate (R01662, EC 5.4.2.4)
- 2-Phospho-D-glycerate + ATP <=> 2,3-Bisphospho-D-glycerate + ADP (R02664, EC 2.7.2.16)
- 2,3-Bisphospho-D-glycerate + ATP <=> Cyclic 2,3-bisphospho-D-glycerate + ADP + Orthophosphate (R03298, EC 6.5.1.9)
- 2,3-Bisphospho-D-glycerate + H2O <=> 2-Phospho-D-glycerate + Orthophosphate (R09532, EC 3.1.3.80)

## Pathways
- Glycolysis / Gluconeogenesis (map00010)
- Metabolic pathways (map01100)

## Cross-references
- PubChem: 4387
- ChEBI: 17720
- PDB-CCD: DG2[PDBj]
- J-GLOBAL: J2.731.659J
